Organism: Arabidopsis thaliana
Source: PlantGSEA

Genes (49):
AT2G19850, MRU1, AT3G29639, AT5G24210, SDC, AT1G35710, WAK3, AT1G67105, QQS, RD20, LURP1, AT1G24147, AT5G52070, AT5G59845, AT4G29200, BBX18, AT5G39670, FMO GS-OX2, RXW8, AT3G28899, HSP70, AT3G44630, AT1G13650, AT1G66090, AT1G13470,
AT5G26270, WRR4, SIP1, MIR163, FMO GS-OX3, F3H, AT3G19480, UMAMIT46, AT5G45095, AT3G47030, AT5G38005, AT3G56080, LHY, ANK, AT1G60110, DIC2, AT1G55960, AT5G24240, AT5G19730, AT2G34655, ACD6, AT5G21100, AT4G20000, ACS11

Upregulated AGI code genes with casiRNA loci in ddc. (Table S5 PubmedID:18805399)

Set: KURIHARA_CASIRNA-LOCI_DDC_UP
RNA-directed DNA methylation (RdDM) is a process in which 24 nucleotide (nt) small interfering RNAs (siRNAs) guide de novo cytosine methylation in the homologous genomic DNA region. Of several factors involving 24 nt siRNA accumulation, RNA-dependent RNA polymerase 2 (RDR2) is a key component, because accumulation of 24 nt siRNA disappears in the Arabidopsis rdr2 mutant. Here, we compared expression profiles among wild-type, rdr2-1 and ddc (drm1drm2cmt3), DNA methyltransferase triple mutant, using a whole genome tiling array to identify the candiDate genes directly downregulated by RdDM-related 24 nt siRNAs. Of the transcripts upregulated in the mutants, we searched for those whose coding regions or flanking regions have siRNA-generating loci. We found upregulated expression of 18 transcripts with AGI codes and 19 predicted transcriptional units (TUs) with siRNA loci in both rdr2-1 and ddc. Our study provided important information for understanding the relationship between RdDM and the identified candiDate genes
Authors: Liming Lai and Xijin Ge
Collection: Literature
